Caption: a LimeMap includes a total of 282 factors (222 lipid mediators and metabolites, 60 enzymes and receptors) and 279 reactions. The LimeMap file, SBML compliant format created with CellDesigner version 4.4, is available as Additional Data (LimeMap.xml). The list of lipid metabolite abbreviations is provided in Supplementary Table . The magnified pathway maps are shown in Supplementary Fig. . b The SBML file is opened in CellDesigner. c Information on each factor is annotated in the notes section. d Definition of the symbols used to build the map. Circle symbols show metabolites, square symbols in light yellow show enzymes, arrowhead symbols show receptors, and separated square symbols show ion channels. Complexes of metabolite and receptor or ion channel are indicated with a grey-colored square. Lines with an arrow show metabolic reactions, lines with an open circle connected to a metabolic reaction show enzymatic reactions, and arrowhead symbols with two connected lines show heterodimer association. Color coding indicates the grouping of metabolites; Red for AA derived lipid mediators, purple for LA derived lipid mediators, salmon pink for GLA and EDA derived lipid mediators, blue for DGLA derived lipid mediators, pink for Lyso-PAF and PAF, orange for AEA derived lipid mediators, yellow for ALA derived lipid mediator, light green for EPA derived lipid mediator, and light blue for DHA derived lipid mediators.
Paper: LimeMap: a comprehensive map of lipid mediator metabolic pathways. Akinori Nishi, et al. NPJ Syst Biol Appl. 2021;7:6. PMC7840682, F1
Pathway figure: LimeMap: a comprehensive map of lipid mediator metabolic pathways
